MNXR185841: reaction in the MetaNetX namespace

Reaction: UDP = DIACYLGLYCEROL + UDP-alpha-D-6-sulfoquinovose
Not balanced or not checked.
EC numbers: 2.4.1.M2

The same reaction in each source database:
- ModelSEED rxn44636: UDP-6-sulfoquinovose + DIACYLGLYCEROL = UDP + H+
